Regulon: SCO6265 regulon
Organism: Streptomyces coelicolor A3(2)
Source: Abasy Atlas

Activated targets (9):
- SCO6312: strong evidence
- SCO2373: strong evidence
- SCO1403: strong evidence
- SCO1402: strong evidence
- SCO3867: strong evidence
- SCO6266, ScbA protein: strong evidence
- gap (SCO1947): strong evidence
- SCO3217, transcriptional regulator: strong evidence
- SCO6324: strong evidence

Repressed targets (26):
- SCO6277: weak evidence
- SCO6272: weak evidence
- SCO6279, diaminobutyrate-pyruvate aminotransferase: weak evidence
- SCO6278, integral membrane transport protein: weak evidence
- secE (SCO4646): weak evidence
- rplD (SCO4703): weak evidence
- nrdB (SCO5225), ribonucleotide-diphosphate reductase small chain: weak evidence
- SCO4921: strong evidence
- SCO6283: weak evidence
- SCO6280, regulatory protein: strong evidence
- SCO6281: weak evidence
- SCO6284, decarboxylase: weak evidence
- SCO4947: strong evidence
- SCO3868: strong evidence
- SCO6323: strong evidence
- glnR (SCO4159), transcriptional regulatory protein: strong evidence
- bioB (SCO1244): weak evidence
- SCO6265, gamma-butyrolactone binding protein: strong evidence
- SCO4253: weak evidence
- SCO3534: weak evidence
- SCO6268: strong evidence
- SCO6269: weak evidence
- SCO3767: weak evidence
- SCO5423: strong evidence
- SCO2907, PTS transmembrane component: strong evidence
- afsK (SCO4423): strong evidence

Targets with no stated sign (18):
- SCO2777: weak evidence
- SCO2736: weak evidence
- proC (SCO3337): weak evidence
- ctaC (SCO2156): weak evidence
- SCO2158: weak evidence
- SCO5848: weak evidence
- whiB (SCO3034), sporulation regulatory protein: weak evidence
- SCO6108: weak evidence
- SCO3926, regulator: weak evidence
- SCO2905: weak evidence
- rho (SCO5357): weak evidence
- SCO3571: weak evidence
- afsR (SCO4426), regulatory protein: weak evidence
- SCO5852: weak evidence
- SCO5893: weak evidence
- SCO6071: weak evidence
- SCO2792, AraC family transcription regulator: weak evidence
- dasR (SCO5231), GntR family transcriptional regulator: weak evidence
